UBR3: pathway-derived functional interactions
Reactome functional interaction network. Organism: Homo sapiens.

- UBR3 is acted on by [expression control] CTCF.